NAD(+) biosynthesis in Bacillus thuringiensis (strain Al Hakam)

Class: Cofactor biosynthesis

Sub-pathway: deamido-NAD(+) from nicotinate D-ribonucleotide
Step 1 of 1: Probable nicotinate-nucleotide adenylyltransferase, gene nadD (BALH_3920), UniProt A0RIU9, EC 2.7.7.18
  nicotinate beta-D-ribonucleotide + ATP + H(+) = deamido-NAD(+) + diphosphate [RHEA:22860]
  Function: Catalyzes the reversible adenylation of nicotinate mononucleotide (NaMN) to nicotinic acid adenine dinucleotide (NaAD).
  Evidence for the pathway: by sequence model

Sub-pathway: NAD(+) from deamido-NAD(+) (ammonia route)
Step 1 of 1: NH(3)-dependent NAD(+) synthetase, gene nadE (BALH_1767), UniProt A0RCZ8, EC 6.3.1.5
  deamido-NAD(+) + NH4(+) + ATP = AMP + diphosphate + NAD(+) + H(+) [RHEA:21188]
  Evidence for the pathway: by sequence model

Sub-pathway: quinolinate from L-kynurenine
Step 2 of 3: Kynureninase, gene kynU (BALH_2478), UniProt A0REX2, EC 3.7.1.3
  L-kynurenine + H2O = anthranilate + L-alanine + H(+) [RHEA:16813]
  3-hydroxy-L-kynurenine + H2O = 3-hydroxyanthranilate + L-alanine + H(+) [RHEA:25143]
  Cofactors: pyridoxal 5'-phosphate
  Evidence for the pathway: by sequence model
Step 3 of 3: 3-hydroxyanthranilate 3,4-dioxygenase, gene nbaC (BALH_1838), UniProt A0RD64, EC 1.13.11.6
  3-hydroxyanthranilate + O2 = (2Z,4Z)-2-amino-3-carboxymuconate 6-semialdehyde [RHEA:17953]
  Cofactors: Fe(2+)
  Evidence for the pathway: by sequence model

Sub-pathway: quinolinate from iminoaspartate
Step 1 of 1: Quinolinate synthase, gene nadA (BALH_4009), UniProt A0RJ35, EC 2.5.1.72
  iminosuccinate + dihydroxyacetone phosphate => quinolinate + phosphate + 2 H2O + H(+) [RHEA:25888]
  Cofactors: [4Fe-4S] cluster
  Location: Cytoplasm
  Function: Catalyzes the condensation of iminoaspartate with dihydroxyacetone phosphate to form quinolinate.
  Evidence for the pathway: by sequence model
